Relations of Homo sapiens GRK1 in Comparative Toxicogenomics Database, through Pathway Commons
This database curates links between chemicals and genes. Its gene-to-gene pairs are inferred by rule, often only because both genes are linked to the same chemical, so the cited papers may not show a direct effect.

GRK1 is affected by Aflatoxin B2 alpha [PMID 30157460]; CGP 52608 [PMID 28238834]; Resveratrol [PMID 23557933]; atrazine [PMID 22378314, 31315571]; benzo[a]pyrene [PMID 27901495]; benzo[e]pyrene [PMID 30157460]; bisphenol A [PMID 31601247]; cyclosporin A [PMID 27989131]; fulvestrant [PMID 31601247]; malathion [PMID 37047231]; methapyrilene [PMID 30157460]; sodium arsenite [PMID 17879257, 26674514]; valproic acid [PMID 29154799].
GRK1 is in a complex with RORA.